Ortholog: T-cell surface glycoprotein CD8 beta chain
KEGG ortholog K06459
Symbol: CD8B

Pathways:
Cell adhesion molecules (map04514)
Antigen processing and presentation (map04612)
Hematopoietic cell lineage (map04640)
T cell receptor signaling pathway (map04660)
Yersinia infection (map05135)
Primary immunodeficiency (map05340)

Functional classification:
KEGG Orthology (KO) > Brite Hierarchies > Protein families: signaling and cellular processes > CD molecules
CD molecules > Proteins

Genes in model organisms:
Homo sapiens (human): CD8B, CD8B2
Mus musculus (house mouse): Cd8b1
Rattus norvegicus (rat): Cd8b
Danio rerio (zebrafish): cd8b

Cross-references:
GO: 0042288

References:
Norment AM and Littman DR. A second subunit of CD8 is expressed in human T cells. EMBO J 7:3433-9 (1988) PMID:3145195
